Cofactor and Prosthetic Group Metabolism in Escherichia coli DH5[alpha]
Subsystem of iEC1368_DH5a, a genome-scale metabolic model of Escherichia coli DH5[alpha]. It holds 1 reaction and 4 genes.
The model file names no subsystems; reactions are grouped by the subsystem or pathway that their identifiers have in BiGG, VMH, KEGG or MetaCyc, so a group may be only a fragment of its pathway.

1. Hydrogen peroxide reductase (thioredoxin) (THIORDXi), EC 1.11.1.15, 1.11.1.16
   Hydrogen peroxide + Reduced thioredoxin => 2 H2O + Oxidized thioredoxin  (cytosol)
   Genes: (Bcp and TrxA) or (Bcp and TrxC) or BtuE